Makisterone A
KEGG compound C16874

[Properties]
  Formula: C28H46O7
  Exact mass: 494.3244
  Mol weight: 494.66

[Cross-references]
  CAS: 20137-14-8
  PubChem: 96023385
  KNApSAcK: C00039714
  NIKKAJI: J14.206I
